Pathway figure: Crucial role of mitochondria in mediating CD8+ T function
Paper: Mitochondrial Regulation of CD8⁺ T Cells: Mechanisms and Therapeutic Modulation. Xu Chen, et al. Adv Sci (Weinh). 2025 Aug;12(32). PMC12407280, F1
Text mining of the figure suggests these Homo sapiens genes: TSC2, TSC1, RHEB, ASS1, CPS1, OTC, ARG1

Caption: The crucial role of mitochondria in mediating CD8+ T function. A) TCR engagement induces PI3K‐Akt signaling, leading to mTORC1 activation via TSC1/2 and Rheb, thereby promoting metabolic reprogramming. Enhanced glycolysis and FAO support ATP production, driving clonal expansion, cytotoxicity, and survival of activated CD8⁺ T cells. B) 4‐1BB co‐stimulation activates LKB1‐AMPK signaling, facilitating FAO and ATP generation. Concurrently, NF‐κB activation promotes anti‐apoptotic pathways, while glucose metabolism supports cell cycle progression, ensuring sustained CD8⁺ T cell function. C) Memory CD8⁺ T cells rely on mitochondrial metabolism and the urea cycle, where CPS1, OTC, ASS1, ARG1, and NOS coordinate nitrogen metabolism. The conversion of aspartate to argininosuccinate supports NO production, contributing to enhanced memory development and longevity. D) Metabolic stress in the TME induces mitochondrial dysfunction in CD8⁺ T cells, leading to reduced mitochondrial content, altered morphology, and impaired oxidative metabolism, contributing to T cell exhaustion and dysfunction
